Pathway figure: LGR5 enhances the osteoblastic differentiation of MC3T3-E1 cells through the Wnt/Beta-catenin pathway
Paper: LGR5 enhances the osteoblastic differentiation of MC3T3-E1 cells through the Wnt/β-catenin pathway. Wei Yu, et al. Exp Ther Med. 2021 Aug;22(2):889. PMC8237272, F6
Automatic matches of the figure's words to Homo sapiens gene names (unchecked): CTNNB1, APC, LGR5, RUNX2
Automatic matches of the figure's words to Mus musculus gene names (unchecked): Ctnnb1, Apc, Lgr5, Dkk1, alp, Runx2

Caption: Schematic diagram of the molecular mechanism by which LGR5 regulates osteogenic differentiation through Wnt/β-catenin signaling. Once activated by its ligand R-spondin, LGR5 recruits the frizzled/LRP Wnt receptor complex, thereby inhibiting β-catenin degradation and increasing the nuclear accumulation of β-catenin. Inside the cell nucleus, β-catenin binds to Tcf/Lef transcription factors and then induces the expression of the downstream target genes (such as RUNX2, OPG, ALP and OCN), thus enhancing osteogenesis in osteoblasts. LGR5, leucine-rich repeat-containing G-protein coupled receptor LRP, low density lipoprotein receptor-related protein; Dkk-1, Dickkopfs-1; APC, adenomatous polyposis coli; GSK3, glycogen synthase kinase 3; Lef, lymphoid enhancer-binding factor; Tcf, T cell-factor; Runx2, runt related transcription factor 2; OPG, osteoprotegerin; ALP, alkaline phosphatase; OCN, osteocalcin.
